Diglycerides
Homo sapiens, Comparative Toxicogenomics Database, MeSH D004075

Diglycerides results in increased expression of protein:
- BCL2 (PMID 9295281)

Diglycerides results in increased activity of protein:
- TRPC6 (PMID 14551041)

Interactions in context:
- Diglycerides results in increased stability of and results in increased activity of CYP1A2 protein (PMID 15966743)
- Daunorubicin inhibits the reaction [EGF protein results in increased abundance of Diglycerides] (PMID 11082532)
- EGF protein results in increased abundance of Diglycerides (PMID 11082532)
- N-acetylsphingosine inhibits the reaction [EGF protein results in increased abundance of Diglycerides] (PMID 11082532)
- FASN protein results in increased abundance of Diglycerides (PMID 26670611)
- TNFSF4 protein results in increased abundance of Diglycerides (PMID 19416722)
- [Diglycerides results in increased activity of TRPC6 protein] which results in increased abundance of Calcium (PMID 14551041)
- VEGFA protein promotes the reaction [[Diglycerides results in increased activity of TRPC6 protein] which results in increased abundance of Calcium] (PMID 14551041)

Effects on cell and tissue processes:
- [2-ethyl-5-carboxypentyl phthalate affects diacylglycerol metabolic process] which affects the abundance of Diglycerides, in Plasma (PMID 35075242)
- [mono(2-ethyl-5-hydroxyhexyl) phthalate affects diacylglycerol metabolic process] which affects the abundance of Diglycerides, in Plasma (PMID 35075242)
- [mono(2-ethyl-5-oxohexyl)phthalate affects diacylglycerol metabolic process] which affects the abundance of Diglycerides, in Plasma (PMID 35075242)
- [mono-(2-ethylhexyl)phthalate affects diacylglycerol metabolic process] which affects the abundance of Diglycerides, in Plasma (PMID 35075242)
- [monobutyl phthalate affects diacylglycerol metabolic process] which affects the abundance of Diglycerides, in Plasma (PMID 35075242)
- [[Cadmium Chloride results in increased abundance of Cadmium] which affects fatty acid metabolic process] which results in increased abundance of Diglycerides, in Adipocytes, Cells, Cultured (PMID 35301059)
- [mono-(2-ethylhexyl)phthalate affects glycerolipid biosynthetic process] which affects the abundance of Diglycerides, in Placenta, Trophoblasts, Cells, Cultured (PMID 30810372)
- [bisphenol A results in decreased lipid homeostasis] which affects the abundance of Diglycerides, in Hepatocytes, Cell Line, Tumor (PMID 32353385)
- [Diethylhexyl Phthalate results in decreased lipid homeostasis] which results in increased abundance of Diglycerides, in Hepatocytes, Cell Line, Tumor (PMID 32353385)
- [Fenofibrate results in decreased lipid homeostasis] which results in decreased abundance of Diglycerides, in Hepatocytes, Cell Line, Tumor (PMID 32353385)
- [perfluorooctane sulfonic acid results in decreased lipid homeostasis] which results in increased abundance of Diglycerides, in Hepatocytes, Cell Line, Tumor (PMID 32353385)
- [perfluorooctanoic acid results in decreased lipid homeostasis] which results in increased abundance of Diglycerides, in Hepatocytes, Cell Line, Tumor (PMID 32353385)
- [Rosiglitazone results in decreased lipid homeostasis] which results in increased abundance of Diglycerides, in Hepatocytes, Cell Line, Tumor (PMID 32353385)
- [tributyltin results in decreased lipid homeostasis] which results in increased abundance of Diglycerides, in Hepatocytes, Cell Line, Tumor (PMID 32353385)
- [Isoniazid affects lipid modification] which affects the lipidation of Diglycerides, in Hep G2 Cells (PMID 40015660)
- [Aerosols affects membrane raft organization] which results in decreased abundance of Diglycerides, in A549 Cells, Membrane Microdomains (PMID 33469865)
- Nicotine inhibits the reaction [[Aerosols affects membrane raft organization] which results in decreased abundance of Diglycerides], in A549 Cells, Membrane Microdomains (PMID 33469865)
- [[Guanosine 5'-O-(3-Thiotriphosphate) co-treated with Calcium] results in increased positive regulation of phospholipase C activity] which results in increased abundance of Diglycerides, in Blood Platelets (PMID 8928743)
- [Organophosphates affects regulation of lipid metabolic process] which results in increased abundance of Diglycerides, in Granulosa Cells, Cell Line, Tumor (PMID 38603619)
